A biochemical reaction

## Equation
3beta-Hydroxy-4,4-dimethylsteroid + NADH + H+ + Oxygen <=> 3beta-Hydroxy-4beta-hydroxymethyl-4alpha-methylsteroid + NAD+ + H2O

## Compounds
* H2O (C00001, H2O)
* NAD+ (C00003, C21H28N7O14P2)
* NADH (C00004, C21H29N7O14P2)
* Oxygen (C00007, O2)
* H+ (C00080, H)
* 3beta-Hydroxy-4,4-dimethylsteroid (C22103, C21H36O)
* 3beta-Hydroxy-4beta-hydroxymethyl-4alpha-methylsteroid (C22104, C21H36O2)

## Substrate-product pairs
* 3beta-Hydroxy-4,4-dimethylsteroid / 3beta-Hydroxy-4beta-hydroxymethyl-4alpha-methylsteroid (RC00257)

This reaction is 3beta-hydroxy-4,4-dimethylsteroid,NADH:oxygen oxidoreductase.
KEGG reaction R12357

## Enzymes
* 4beta-methylsterol monooxygenase (EC 1.14.13.246)

## Comment
* the first step of three-step reaction (see R12360, R12357+R12358+R12359)

## Cross-references
* RHEA: 60055
